repressor RFG1/ROX1
KEGG ortholog K22496
Symbol: RFG1, ROX1

[Genes in model organisms]
  Saccharomyces cerevisiae (budding yeast): ROX1
